Possible Homo sapiens genes, matched automatically to the figure's text: CGAS, STING1, SSR2, NFKBIA, TNF, IL6, IFNA1, IRF3

Caption: Activation of the cGAS–STING pathway during innate immune response. The DNA from intracellular and extracellular sources is sensed by cGAS. After DNA recognition, cGAS catalyzes its substrates, GTP and ATP, into cGAMP. cGAMP is then sensed by STING located at the ER. Upon cGAMP binding, STING translocates from the ER to the ERGIC and recruits TBK1, followed by which STING and TBK1 are trafficked to the Golgi with the assistance of COPII and TRAPβ. Finally, STING and TBK1 interact with IRF3 and IκBα, culminating in type-I IFN and cytokine production. Abbreviations: mtDNA, mitochondrial DNA; cGAS, cyclic GMP-AMP synthase; 2′3′-cGAMP, 2′3′-cGMP-AMP; STING, stimulator of interferon genes; ER, endoplasmic reticulum; ERGIC, ER–Golgi intermediate compartment; TRAPβ, translocon-associated protein β; COPII, cytoplasmic coat protein complex-II; TBK1, TANK-binding kinase 1; IRF-3, interferon regulatory factor-3; IκBα: inhibitors of transcription factor NF-κB; type-I IFN, type-I interferon; IL-6, interleukin 6; TNF-α, tumor necrosis factor-α; GTP, guanosine triphosphate; ATP, adenosine triphosphate
Paper: Significance of the cGAS-STING Pathway in Health and Disease. Jinglin Zhou, et al. Int J Mol Sci. 2023 Sep;24(17). PMC10487967, F1
Pathway figure: Activation of the cGAS–STING pathway during innate immune response
